Fermt2: innate immunity interactions
Curated in InnateDB. Organism: Mus musculus.

Eed physically associates with Fermt2 (physical association). coimmunoprecipitation, stem cell, embryo, PMID 24457600